MNXR139179: L-gulono-1,4-lactone:oxygen 2-oxidoreductase

Reaction: L-gulono-1,4-lactone + O2 = L-xylo-hex-2-ulono-1,4-lactone + H2O2
Mass and charge balanced.
Compounds:
- L-gulono-1,4-lactone (MNXM1105120; chebi:17587), C6H10O6, charge 0, SMILES O=C1O[C@H]([C@@H](O)CO)[C@H](O)[C@@H]1O
- O2 (MNXM735438; chebi:15379), O2, charge 0, SMILES O=O
- L-xylo-hex-2-ulono-1,4-lactone (MNXM731654; chebi:73681), C6H8O6, charge 0, SMILES O=C1O[C@H]([C@@H](O)CO)[C@H](O)C1=O
- H2O2 (MNXM732620; chebi:16240), H2O2, charge 0, SMILES [H]OO[H]
EC numbers: 1.1.3.8 (L-gulonolactone oxidase)

The same reaction in each source database:
- KEGG R03184 (L-gulono-1,4-lactone:oxygen 2-oxidoreductase): L-Gulono-1,4-lactone + Oxygen <=> L-xylo-Hexulonolactone + Hydrogen peroxide
- ModelSEED rxn02279 (L-gulono-1,4-lactone:oxygen 2-oxidoreductase; R03184): O2 + L-Gulonolactone = H2O2 + L-xylo-Hexulonolactone
- VMH GULLACOX: O2 + L-gulono-1,4-lactone => Hydrogen peroxide + L-xylo-Hexulonolactone
